corexit 9500
Caenorhabditis elegans, Comparative Toxicogenomics Database, MeSH C470995

Corexit 9500 results in increased expression of mRNA:
- lev-8, lin-39, prdx-3, sod-1, unc-115, unc-68 (PMID 22990136)

Corexit 9500 results in decreased expression of mRNA:
- acr-8, unc-68 (PMID 22990136)

Interactions in context:
- [Petroleum co-treated with corexit 9500] results in increased expression of ACR-16 mRNA (PMID 22990136)
- [Petroleum co-treated with corexit 9500] results in increased expression of ACR-8 mRNA (PMID 22990136)
- [Petroleum co-treated with corexit 9500] results in decreased expression of CAT-4 mRNA (PMID 22990136)
- [Petroleum co-treated with corexit 9500] results in increased expression of CED-13 mRNA (PMID 24496467)
- [Petroleum co-treated with corexit 9500] results in increased expression of CED-3 mRNA (PMID 24496467)
- [Petroleum co-treated with corexit 9500] results in decreased expression of CED-4 mRNA (PMID 24496467)
- [Petroleum co-treated with corexit 9500] results in increased expression of CED-9 mRNA (PMID 24496467)
- [Petroleum co-treated with corexit 9500] results in increased expression of CEP-1 mRNA (PMID 24496467)
- [Petroleum co-treated with corexit 9500] affects the expression of DPL-1 mRNA (PMID 24496467)
- [Petroleum co-treated with corexit 9500] results in decreased expression of EFL-1 mRNA (PMID 24496467)
- [Petroleum co-treated with corexit 9500] results in increased expression of EFL-2 mRNA (PMID 24496467)
- [Petroleum co-treated with corexit 9500] affects the expression of EGL-1 mRNA (PMID 24496467)
- [Petroleum co-treated with corexit 9500] results in increased expression of EGL-38 mRNA (PMID 24496467)
- [Petroleum co-treated with corexit 9500] results in increased expression of LEV-8 mRNA (PMID 22990136)
- [Petroleum co-treated with corexit 9500] results in decreased expression of LIN-35 mRNA (PMID 24496467)
- [Petroleum co-treated with corexit 9500] results in increased expression of LIN-39 mRNA (PMID 22990136)
- [Petroleum co-treated with corexit 9500] affects the expression of PAX2 mRNA (PMID 24496467)
- [Petroleum co-treated with corexit 9500] results in increased expression of PRDX-3 mRNA (PMID 22990136)
- [Petroleum co-treated with corexit 9500] results in increased expression of RIC-3 mRNA (PMID 22990136)
- [Petroleum co-treated with corexit 9500] results in decreased expression of SDHB-1 mRNA (PMID 22990136)
- [Petroleum co-treated with corexit 9500] results in decreased expression of SIR-2.1 mRNA (PMID 24496467)
- [Petroleum co-treated with corexit 9500] results in increased expression of SOD-1 mRNA (PMID 22990136)
- [Petroleum co-treated with corexit 9500] results in decreased expression of TRXR-2 mRNA (PMID 22990136)
- [Petroleum co-treated with corexit 9500] results in increased expression of UNC-115 mRNA (PMID 22990136)
- [Petroleum co-treated with corexit 9500] results in increased expression of UNC-68 mRNA (PMID 22990136)

Effects on cell and tissue processes:
- [Petroleum co-treated with corexit 9500] affects positive regulation of apoptotic process, in Germ Cells (PMID 24496467)
